MNXR175553: lysophopholipase L2

Reaction: sn-glycerol 3-phosphocholine (MNXM1369256) + Carboxylates (MNXM496984) = 2-Acylglycero-Phosphocholines (MNXM478419) + H2O (WATER)
Not balanced or not checked.
Compounds:
- sn-glycerol 3-phosphocholine (MNXM1369256; chebi:16870), C8H20NO6P, charge 0, SMILES C[N+](C)(C)CCOP(=O)([O-])OC[C@H](O)CO
- Carboxylates (MNXM496984; seedM:cpd26675), CHO2*, charge 0, SMILES [*]C(=O)O[H]
- 2-Acylglycero-Phosphocholines (MNXM478419; seedM:cpd21856), C9H19NO7P*, charge 0, SMILES [*]C(=O)O[C@H](CO)COP(=O)([O-])OCC[N+](C)(C)C
- H2O (WATER; mnx:WATER), H2O, charge 0, SMILES [H]O[H]
EC numbers: 3.1.1.5 (lysophospholipase)

The same reaction in each source database:
- ModelSEED rxn20063 (lysophopholipase L2; 2-lysophosphatidylcholine acylhydrolase; LECITHINASE B; LYSOLECITHINASE; LYSOPHOSPHOLIPASE-RXN.c; NTE; NTE-LysoPLA; NTE-lysophospholipase; PHOSPHOLIPASE B; lecithinase B; lecitholipase; lysolecithinase; lysophosphatidase; lysophosphatidylcholine hydrolase; lysophospholipase; lysophospholipase A1; lysophospholipase transacylase; neuropathy target esterase; phosphatidase B; phospholipase B): H2O + 2-Acylglycero-Phosphocholines = H+ + Glycerophosphocholine + Carboxylates
- ModelSEED rxn20064 (lysophopholipase L2; 2-lysophosphatidylcholine acylhydrolase; LECITHINASE B; LYSOLECITHINASE; LYSOPHOSPHOLIPASE-RXN.p; NTE; NTE-LysoPLA; NTE-lysophospholipase; PHOSPHOLIPASE B; lecithinase B; lecitholipase; lysolecithinase; lysophosphatidase; lysophosphatidylcholine hydrolase; lysophospholipase; lysophospholipase A1; lysophospholipase transacylase; neuropathy target esterase; phosphatidase B; phospholipase B): H2O + 2-Acylglycero-Phosphocholines = H+ + Glycerophosphocholine + Carboxylates
- ModelSEED rxn27974 (LECITHINASE B; 2-lysophosphatidylcholine acylhydrolase; LYSOLECITHINASE; LYSOPHOSPHOLIPASE-RXN.w; NTE; NTE-LysoPLA; NTE-lysophospholipase; PHOSPHOLIPASE B; lecithinase B; lecitholipase; lysolecithinase; lysophopholipase L2; lysophosphatidase; lysophosphatidylcholine hydrolase; lysophospholipase; lysophospholipase A1; lysophospholipase transacylase; neuropathy target esterase; phosphatidase B; phospholipase B): H2O + 2-Acylglycero-Phosphocholines = H+ + Glycerophosphocholine + Carboxylates
- ModelSEED rxn38170 (LYSOPHOSPHOLIPASE-RXN.d; 2-lysophosphatidylcholine acylhydrolase; LECITHINASE B; LYSOLECITHINASE; NTE; NTE-LysoPLA; NTE-lysophospholipase; PHOSPHOLIPASE B; lecithinase B; lecitholipase; lysolecithinase; lysophopholipase L2; lysophosphatidase; lysophosphatidylcholine hydrolase; lysophospholipase; lysophospholipase A1; lysophospholipase transacylase; neuropathy target esterase; phosphatidase B; phospholipase B): H2O + 2-Acylglycero-Phosphocholines = H+ + Glycerophosphocholine + Carboxylates
